MetaCyc pathway class: Tetrahydrobiopterin Biosynthesis

ModelSEED biochemistry holds 6 reactions in this class.

Broader classes: Cofactor, Prosthetic Group, Electron Carrier, and Vitamin Biosynthesis

Pathways whose reactions all fall in this class (3):
- erythro-tetrahydrobiopterin biosynthesis I (3 reactions)
- erythro-tetrahydrobiopterin biosynthesis II (4 reactions)
- threo-tetrahydrobiopterin biosynthesis (3 reactions)